# Amine
KEGG compound C00706
Also called: Primary amine; Substituted amine

Properties:
Formula: NH2R

Reactions:
S-Adenosyl-L-methionine + Amine <=> S-Adenosyl-L-homocysteine + Methylated amine (R02808, EC 2.1.1.49)
3'-Phosphoadenylyl sulfate + Amine <=> Adenosine 3',5'-bisphosphate + Sulfamate (R02809, EC 2.8.2.3)
Phthalylamide + H2O <=> Phthalate + Amine (R05167, EC 3.5.1.79)
2-[(3S,4R,5R)-3,4,5,6-Tetrahydroxy-2-oxohexylidene]amine + H2O <=> D-Glucosone + Amine (R13025, EC 1.5.3.25)
N-(1-Deoxy-D-fructos-1-yl)amine + Oxygen + H2O <=> D-Glucosone + Amine + Hydrogen peroxide (R13026, EC 1.5.3.25)

Pathways:
Glucosinolate biosynthesis (map00966)

Comment:
Generic compound in reaction hierarchy

Cross-references:
PubChem: 3973
ChEBI: 32952
